# Fibrin degradation products

Organism: Homo sapiens

## Reactions it takes part in
Fibrin (mesh) => Fibrin degradation products; catalysed by Plasmin

## Subunits
Fibrinogen alpha chain (FGA, UniProt P02671)
Fibrinogen beta chain (FGB, UniProt P02675)
Fibrinogen gamma chain (FGG, UniProt P02679). Fibrinogen has a double function:yielding monomers that polymerize into fibrin and acting as a cofactor in platelet aggregation